Reaction: GDP (MNXM1103285) + oxidized factor 420-4 (MNXM1370411) + H(+) (MNXM1) + phosphate (MNXM9) = GTP (MNXM1103553) + oxidized coenzyme alpha-F420-3 (MNXM1364265) + L-glutamate (MNXM741173)
Mass and charge balanced.
Compounds:
- GDP (MNXM1103285; chebi:58189), C10H12N5O11P2, charge -3, SMILES NC1=NC2=C(N=CN2[C@@H]2O[C@H](COP(=O)([O-])OP(=O)([O-])[O-])[C@@H](O)[C@H]2O)C(=O)N1
- oxidized factor 420-4 (MNXM1370411; metacycM:CPD-19654), C39H43N7O24P, charge -7, SMILES C[C@H](OP(=O)([O-])OC[C@@H](O)[C@@H](O)[C@@H](O)CN1C2=CC(O)=CC=C2C=C2C(=O)[N-]C(=O)N=C21)C(=O)N[C@@H](CCC(=O)N[C@@H](CCC(=O)N[C@@H](CCC(=O)N[C@@H](CCC(=O)[O-])C(=O)[O-])C(=O)[O-])C(=O)[O-])C(=O)[O-]
- H(+) (MNXM1; mnx:PROTON), H, charge 1, SMILES [H+]
- phosphate (MNXM9; chebi:43474), HO4P, charge -2, SMILES [H]OP(=O)([O-])[O-]
- GTP (MNXM1103553; chebi:37565), C10H12N5O14P3, charge -4, SMILES NC1=NC2=C(N=CN2[C@@H]2O[C@H](COP(=O)([O-])OP(=O)([O-])OP(=O)([O-])[O-])[C@@H](O)[C@H]2O)C(=O)N1
- oxidized coenzyme alpha-F420-3 (MNXM1364265; chebi:59923), C34H37N6O21P, charge -6, SMILES C[C@H](OP(=O)([O-])OC[C@@H](O)[C@@H](O)[C@@H](O)CN1C2=CC(O)=CC=C2C=C2C(=O)[N-]C(=O)N=C21)C(=O)N[C@@H](CCC(=O)N[C@@H](CCC(=O)N[C@@H](CCC(=O)[O-])C(=O)[O-])C(=O)[O-])C(=O)[O-]
- L-glutamate (MNXM741173; chebi:29985), C5H8NO4, charge -1, SMILES [NH3+][C@@H](CCC(=O)[O-])C(=O)[O-]

The same reaction in each source database:
- MetaCyc: oxidized factor 420-3 + L-glutamate + GTP => oxidized factor 420-4 + GDP + phosphate + H+

Names: coenzyme F420-1:gamma-L-glutamate ligase
EC numbers: 6.3.2.34 (coenzyme F420-1:gamma-L-glutamate ligase)
Source identifiers: MetaCyc RXN-20711
MetaNetX MNXR165034
